Pathway figure: PKCE ACTIVATION PROMOTES FGF-2 EXOCYTOSIS AND INDUCES ENDOTHELIAL CELL PROLIFERATION AND SPROUTING
Paper: PKCε ACTIVATION PROMOTES FGF-2 EXOCYTOSIS AND INDUCES ENDOTHELIAL CELL PROLIFERATION AND SPROUTING. Martina Monti, et al. J Mol Cell Cardiol. ;63:10.1016/j.yjmcc.2013.07.006. PMC3812807, F7
Candidate Homo sapiens genes, from OCR of the figure and alias matching: KDR, FGFR1, STAT3

Caption: (A) PKCε activation by the selective ψεRACK or the VEGF/VEGFR2 signaling induces the exocytosis of FGF-2 into the extracellular matrix and activation of the proangiogenic FGFR1 signaling pathway. Heparan sulfate proteoglycans are coreceptors with FGFR1. (B) Blockade with PKCε antagonist or with antibodies against FGF-2 inhibits the FGFR1/ERK1/2/STAT signaling and the subsequent proliferation and migration of the endothelial cells.
